PPP1R14A: innate immunity interactions
Curated in InnateDB. Organism: Homo sapiens.

APP physically associates with PPP1R14A (physical association). protein array, PMID 21832049